Pathway figure: Cytokine activation of the Jak–STAT pathway
Paper: Signaling by STATs. Lionel B Ivashkiv, et al. Arthritis Res Ther. 2004;6(4):159-168. PMC464899, F1
Candidate Homo sapiens genes, from OCR of the figure and alias matching: STAT1, JAK3, STAT4, STAT6, JAK1, TYK2, STAT2, JAK2, STAT5B, STAT5A, STAT3

Caption: Cytokine activation of the Jak–STAT pathway. Cytokine ligation and dimerization of plasma membrane receptors results in activation of receptor-associated Jak kinases and phosphorylation of receptor cytoplasmic domain tyrosine residues. STATs dock on these phosphotyrosine motifs by means of their Src homology 2 (SH2) domains. STATs are then phosphorylated on a conserved carboxy-terminus tyrosine, dimerize, and translocate to the nucleus to activate gene transcription. Transcriptional responses can be detected within a few minutes of receptor ligation. The use of a small number of protein:protein or protein:DNA interactions between the extracellular ligand and gene promoters allows specificity in signal transduction. Jak, Janus kinase; STAT, signal transducer and activator of transcription.
